Regulon: NmlR regulon
Organism: Burkholderia vietnamiensis G4
Source: RegPrecise 3
Regulator type: Transcription factor
Regulation mode: activator
Size: 2 genes in 1 operons
Method: comparative genomics reconstruction; positions are relative to the first gene's start codon
Biological process: Carbonyl stress response
Effector: Diamide
Regulator family: MerR
Regulator locus tag: Bcep1808_1771
Regulog: NmlR - Burkholderia

Regulated operons:
- nmlR-pcaC. Site: CTTAGAGTGAACTCTAAC at -37 (score 6.1). Genes: nmlR (Bcep1808_1771): Carbonyl stress transcriptional regulator, MerR family; pcaC (Bcep1808_1770): 4-carboxymuconolactone decarboxylase (EC 4.1.1.44).
